Nitrous Oxide
Canis lupus familiaris, Comparative Toxicogenomics Database, MeSH D009609

Effects on cell and tissue processes:
- Nitrous Oxide inhibits the reaction [Oxygen deficiency results in increased vasoconstriction], in Lung (PMID 1190522)
- Nitrous Oxide inhibits the reaction [Oxygen deficiency results in increased vasoconstriction], in Lung, Blood Vessels (PMID 13682)
